Vmn1r234 (MGI:MGI:2159635)
Organism: Mus musculus
Type: Gene Ontology causal activity model

Annotated activities:
- Vmn1r234 acts causally upstream of or within response to pheromone [PMID 11802169]
- Vmn1r234 has pheromone binding [PMID 11802169]
- Vmn1r234 has pheromone receptor activity [PMID 11802169]
Other statements:
- Vmn1r234 (located in plasma membrane) [PMID 11802169]